Konduru2020 - Genome-scale metabolic reconstruction and in silico analysis of rice leaf blight pathogen, Xanthomonas oryzae (BioModels MODEL1912100001): Biomass formation
Organism: Xanthomonas oryzae
1 reaction.

Boundary reactions, cytosol or cell or cytosol, leaves the system: Biomass.